MNXR153809: Efflux of 13,15-O-didesmethyl tacrolimus into intestinal lumen by ABC transporter

Reaction: H(+) [side 1] + ADP [side 1] + 13,15-O-didesmethyl tacrolimus [side 2] + phosphate [side 1] = ATP [side 1] + 13,15-O-didesmethyl tacrolimus [side 1] + H2O [side 1]
Mass and charge balanced. Transport between compartments.
Compounds:
- H(+) (MNXM1; mnx:PROTON), H, charge 1, SMILES [H+]
- ADP (MNXM40333; chebi:456216), C10H12N5O10P2, charge -3, SMILES NC1=NC=NC2=C1N=CN2[C@@H]1O[C@H](COP(=O)([O-])OP(=O)([O-])[O-])[C@@H](O)[C@H]1O
- 13,15-O-didesmethyl tacrolimus (MNXM744404; biggM:1513tacr), C42H65NO12, charge 0, SMILES C=CCC1/C=C(/C)CC(C)CC(O)C(O)C2CC(C)C(O)(O2)C(=O)C(=O)N2CCCCC2C(=O)OC(C(C)=CC2CCC(O)C(OC)C2)C(C)C(O)CC1=O
- phosphate (MNXM9; chebi:43474), HO4P, charge -2, SMILES [H]OP(=O)([O-])[O-]
- ATP (MNXM3; chebi:30616), C10H12N5O13P3, charge -4, SMILES NC1=NC=NC2=C1N=CN2[C@@H]1O[C@H](COP(=O)([O-])OP(=O)([O-])OP(=O)([O-])[O-])[C@@H](O)[C@H]1O
- H2O (WATER; mnx:WATER), H2O, charge 0, SMILES [H]O[H]

The same reaction in each source database:
- BiGG 1513TACRtu (Efflux of 13,15-O-didesmethyl tacrolimus into intestinal lumen by ABC transporter): ADP C10H12N5O10P2 [cytosol] + H+ [cytosol] + Phosphate [cytosol] + 13,15-O-didesmethyl tacrolimus [extracellular] = ATP C10H12N5O13P3 [cytosol] + H2O H2O [cytosol] + 13,15-O-didesmethyl tacrolimus [cytosol]
